RPS1B (SGD:S000004528)
GO-CAM causal activity model. Organism: Saccharomyces cerevisiae S288C.

Annotated activities:
- RPS1B acts in maturation of SSU-rRNA from tricistronic rRNA transcript (SSU-rRNA, 5.8S rRNA, LSU-rRNA) [genetic interaction: PMID 16246728]
- RPS1B acts in cytoplasmic translation [author statement without traceable support: PMID 9559554]
- RPS1B has structural constituent of ribosome [author statement without traceable support: PMID 9559554]
Other statements:
- RPS1B (part of 90S preribosome) [high throughput direct assay: PMID 12150911]
- RPS1B (part of cytosolic small ribosomal subunit) [author statement without traceable support: PMID 9559554]